Organism: Arabidopsis thaliana
Source: PlantGSEA

Genes (245):
COBL2, PSK2, AT3G03990, MSRB9, CYP83B1, ATR2, AT5G10760, AT3G13310, AT1G22410, WES1, AT4G16260, AT1G51820, EDS16, AT2G26440, DLAH, JAZ1, AT1G05340, RDUF1, AT4G25830, AT3G02840, STZ, SARD1, UCP5, ERF4, PLL4,
GAD4, UGT73B1, AT3G09410, WRKY22, AT5G47730, WRKY11, STN1, VSR7, AT1G59910, AT5G26220, FAS4, CYP71A13, AT4G25030, AtIPCS2, AT3G18250, AT3G19030, FRK1, GPT2, AT1G25400, HEMA2, GSTU13, MYBR1, ZCF37, SIP1A, AT1G43910,
AT5G10750, AT1G28600, CYP86A2, AT1G19450, AT5G08240, DHS1, Tic20-IV, AT2G18690, AT2G04400, LHT7, PAD3, AT2G41380, NAC047, Hsp70-2, WRKY46, PLDBETA2, PBP1, ABCB14, NADP-ME2, YLS5, EXL4, RHL41, ABCB21, AT1G02360, BAG1,
CYP81D8, AT2G12290, SULTR4;1, AT1G76360, SULTR1;2, NRT2.6, AT5G38900, CHX16, AT5G37740, DFL2, TAT3, AT2G21520, CRK13, AT4G21865, AT3G55840, AT1G51890, AT1G07160, AT5G12420, MKS1, EXLA1, AT5G52760, AT3G55470, 4CL5, ABCG40, CYP710A1,
AT1G04770, LACS3, AT4G28400, AT3G57450, UGT73B5, PK1B, AT3G09010, GSTU4, AOC1, COBL8, alpha-ADR, AT5G52810, AT4G11170, WAKL10, NPC3, ATL6, AT1G55210, AT3G25610, AT5G25260, CCR2, SBT3.5, AT3G01720, AT3G22600, AT5G46230, TPX1,
AT1G13340, RING1, HLECRK, MSRB7, ATSDI1, EDS5, MYB4, AT5G18470, RABA1f, AT3G47480, XTH18, PSK4, MYB15, AT1G06000, GLR2.5, AT1G56060, AT3G47540, OMT1, FMO1, AT3G04640, ZAT11, WRKY48, GRX480, AT3G51450, HA2,
AT1G51920, DIC2, SS2, AT1G13470, GLP5, AT4G08850, AT3G57460, AT4G22470, AT5G39670, PHF1, CRK7, AT5G53110, PER4, CAF1a, AT1G77840, AT2G39360, CDPK1, RDUF2, AT3G54150, LTP2, AT5G67340, NST-K1, AT2G27660, AT5G24760, DUR3,
CRK36, AT1G68620, WRKY54, AT1G76600, ABCA7, EXO70H1, AT4G26910, GBF6, NAC053, AT1G11100, B120, PAL1, AT5G03610, AT1G26380, AT5G35735, MSS3, AT3G13950, SRG3, AT1G23850, ZF3, DHNAT1, AT5G47330, AT3G50900, AT2G30550, GSTU11,
PAD4, AAC2, AOC3, AT2G43320, COBL5, AT1G30700, NIMIN1, GPX2, GID1B, LOX3, BAP1, AT4G36500, PCR2, ZIP11, AT5G58150, G6PD6, LOX4, EXO, PHI-1, AT2G17500, AT5G05190, TCH4, AT1G57630, CHI, AT3G22160,
AT4G03450, SBT3.3, AT5G38710, AT5G44390, APR3, ACA2, PAL2, AT3G56880, BIP3, FAH1, SOT16, AT2G42360, AT1G65690, AT4G12070, AT1G48860, AT4G39670, AT2G16900, PMT5, AT4G20460, cwINV6

Significantly induced-regulated in 2-4h / Exp.1 upon inoculated wild-type plants compared to the T0 timepoint (Table S1 PubmedID:18326828)

Gene set: RAFFAELE_EXP.1_2-4H_WT/T0-TIMEPOINT_UP
Plant immune responses to pathogen attack include the hypersensitive response (HR), a form of programmed cell death occurring at invasion sites. We previously reported on Arabidopsis thaliana MYB30, a transcription factor that acts as a positive regulator of a cell death pathway conditioning the HR. Here, we show by microarray analyses of Arabidopsis plants misexpressing MYB30 that the genes encoding the four enzymes forming the acyl-coA elongase complex are putative MYB30 targets. The acyl-coA elongase complex synthesizes very-long-chain fatty acids (VLCFAs), and the accumulation of extracellular VLCFA-derived metabolites (leaf epidermal wax components) was affected in MYB30 knockout mutant and overexpressing lines. In the same lines, a lipid extraction procedure allowing high recovery of sphingolipids revealed changes in VLCFA contents that were amplified in response to inoculation. Finally, the exacerbated HR phenotype of MYB30-overexpressing lines was altered by the loss of function of the acyl-ACP thioesterase FatB, which causes severe defects in the supply of fatty acids for VLCFA biosynthesis. Based on these findings, we propose a model in which MYB30 modulates HR via VLCFAs by themselves, or VLCFA derivatives, as cell death messengers in plants
Authors: Liming Lai and Xijin Ge
Collection: Literature
